Signaling Pathway for Tat-haFGF14–154 NeuroprotectionTat-haFGF14–154 binds to its receptor, activating the PI3K pathway, leading to CREB activation followed by the splicing of XBP1u mRNA to XBP1s mRNA in the ER
Tat-haFGF14–154 Upregulates ADAM10 to Attenuate the Alzheimer Phenotype of APP/PS1 Mice through the PI3K-CREB-IRE1α/XBP1 Pathway. Tian Meng, et al. Mol Ther Nucleic Acids. 2017 Jun 16;7:439-452. PMC5443968, F8

Signaling Pathway for Tat-haFGF14–154 NeuroprotectionTat-haFGF14–154 binds to its receptor, activating the PI3K pathway, leading to CREB activation followed by the splicing of XBP1u mRNA to XBP1s mRNA in the ER. The XBP1s mRNA generated is translated to active XBP1s protein, a transcription factor for ADAM10. The nuclear translocation of active XBP1s can be promoted by the PI3K regulatory subunit p85α,, , but Tat-haFGF14–154 does not alter the level of p85α. LY294002 inhibits the phosphorylation of PI3K and the splicing of XBP1, inhibiting the expression of ADAM10.

Text mining of the figure suggests these Homo sapiens genes: CREB3, ATF2, ADAM10, PIK3CG, FGFR4, CREB5, XBP1, FGFR2, FGFR3, CREB1, PIK3CD, CREB3L1, FGFR1, PIK3R3, CREM, CREB3L4, PIK3R6, FGFRL1, PIK3CB, CREB3L3, PIK3CA, PIK3R5, ATF1, PIK3R1, CREB3L2, PIK3R4
